# TMED9
Organism: Homo sapiens

Complexes listed under this subunit:
1. TMED9 x8 [PDB; PDB:9cjl, PDB:9cjk]